Organism: Pseudomonas aeruginosa PAO1
Location: Outer Membrane
General function: transport
Specific function: transporter activity

Gene Ontology:
Component: membrane
Function: transporter activity
Process: transport

Protein: outer membrane protein precursor CzcC (czcC, PA2522)